CD68: innate immunity interactions
Curated in InnateDB. Organism: Homo sapiens.

- CD68 interacts with EGR1 (physical association; CD68 dna). chromatin immunoprecipitation assay, lymphocyte, chronic myeloid leukemia cell line, PMID 20690147
- CD68 interacts with ELF1 (transcriptional regulation; CD68 dna). electrophoretic mobility supershift assay, monocyte, peripheral blood, PMID 12676954; chromatin immunoprecipitation assays, monocyte, peripheral blood, PMID 12676954
- CD68 interacts with FLI1 (physical association; CD68 dna). unspecified method, PMID 12676954; electrophoretic mobility supershift assay, monocyte, peripheral blood, PMID 12676954; chromatin immunoprecipitation assays, monocyte, peripheral blood, PMID 12676954
- CD68 interacts with IRF4 (physical association; CD68 dna). unspecified method, PMID 16272311; chromatin immunoprecipitation assays, lymphocyte, Burkitt lymphoma cell line, PMID 12676954
- CD68 interacts with SPI1 (physical association; CD68 dna). unspecified method, PMID 16272311; unspecified method, PMID 12676954; electrophoretic mobility supershift assay, monocyte, peripheral blood, PMID 12676954; chromatin immunoprecipitation assays, monocyte, peripheral blood, PMID 12676954